Organism: Escherichia coli K-12 MG1655
Source: ECMDB

Proteins:
Anthranilate synthase component 1 (trpE, b1264, P00895); Anthranilate synthase component II (trpD, b1263, P00904); DNA-directed RNA polymerase subunit alpha (rpoA, b3295, P0A7Z4); DNA-directed RNA polymerase subunit beta (rpoB, b3987, P0A8V2); DNA-directed RNA polymerase subunit beta' (rpoC, b3988, P0A8T7); RNA polymerase sigma factor RpoD (rpoD, b3067, P00579); Tryptophan biosynthesis protein trpCF (trpC, b1262, P00909); Tryptophan synthase alpha chain (trpA, b1260, P0A877); Tryptophan synthase beta chain (trpB, b1261, P0A879)

Metabolites:
L-Tryptophan

Pathway: Trp Operon (PW000965)